Organism: Homo sapiens

Receptors in cell-cell communication lists:
CD44 (CD44 antigen): listed by CellChatDB (via LIANA), CellChatDB v2, CellPhoneDB (via LIANA), Cellinker (via LIANA), ConnectomeDB2025, LIANA consensus, NicheNet v1, NicheNet v2, OmniPath ligrecextra, connectomeDB2020; [this ligand] signalling; cell-cell contact; plasma membrane ligand; predicted; PMID 26124272, 11402070
GLG1 (Golgi apparatus protein 1): listed by CellChatDB (via LIANA), CellChatDB v2, CellPhoneDB v5, Cellinker (via LIANA), ConnectomeDB2025, LIANA consensus, NicheNet v1, NicheNet v2; [this ligand] signalling; cell-cell contact; Signaling by Selectin; ligand-receptor; inferred from the human pair; PMID 11404363
CEACAM1 (Cell adhesion molecule CEACAM1): listed by CellChatDB (via LIANA), CellChatDB v2, Cellinker (via LIANA), LIANA consensus, NicheNet v2; CEACAM signalling; cell-cell contact; PMID 1378450
SELPLG (P-selectin glycoprotein ligand 1): listed by CellPhoneDB (via LIANA), NicheNet v1, NicheNet v2, OmniPath ligrecextra; most lists have ligand and receptor the other way round; predicted; PMID 9128259, 8621728
VCAN (Versican core protein): listed by Cellinker (via LIANA)

Ligand: SELE
Protein name: E-selectin